ZRANB2 protein (gene ZRANB2, UniProt A7YWH2, BMDBP02503)

Organism: Bos taurus
Type: enzyme
General function: Involved in zinc ion binding
Specific function: May interfere with constitutive 5'-splice site selection.

Associated metabolites:
Zinc